Possible Homo sapiens genes, matched automatically to the figure's text: SMAD2, SMAD3, NANOG, SMAD1, SMAD5, PGC, CDX2

Caption: Schematic model of the dual functions of Smad2 in the maintenance of hESC and mEpiSC pluripotency. Autocrine BMP activity and differentiation upon activation of the BMP pathway (green area) need to be suppressed by Smad2. BMP signaling induces the expression of master regulators of differentiation, including Cdx2, and drives differentiation toward mesoderm, PGC, and trophectoderm. Smad2 directly induces Nanog expression and maintains expression of other pluripotency regulators such as Oct4 through enhanced Nanog expression (pink area). Suppression of Cdx2 expression by antagonizing BMP signaling is essential to maintain Oct4 expression.
Paper: Smad2 Is Essential for Maintenance of the Human and Mouse Primed Pluripotent Stem Cell State. Masayo Sakaki-Yumoto, et al. J Biol Chem. 2013 Jun 21;288(25):18546-18560. PMC3689995, F7
Pathway figure: Dual functions of Smad2 in the maintenance of hESC and mEpiSC pluripotency
